MNXR135832: glycogen synthase (ADPGlc)

Reaction: ADP-alpha-D-glucose + glycogen(n-1) = ADP + Glycogen
Not balanced or not checked.
Compounds:
- ADP-alpha-D-glucose (MNXM1105977; chebi:57498), C16H23N5O15P2, charge -2, SMILES NC1=NC=NC2=C1N=CN2[C@@H]1O[C@H](COP(=O)([O-])OP(=O)([O-])O[C@H]2O[C@H](CO)[C@@H](O)[C@H](O)[C@H]2O)[C@@H](O)[C@H]1O
- glycogen(n-1) (MNXM6281; seedM:cpd15302)
- ADP (MNXM40333; chebi:456216), C10H12N5O10P2, charge -3, SMILES NC1=NC=NC2=C1N=CN2[C@@H]1O[C@H](COP(=O)([O-])OP(=O)([O-])[O-])[C@@H](O)[C@H]1O
- Glycogen (MNXM738131; keggC:C00182), C24H42O21, charge 0, SMILES OC[C@H]1O[C@H](OC[C@H]2O[C@H](O[C@H]3[C@H](O)[C@@H](O)[C@@H](O)O[C@@H]3CO)[C@H](O)[C@@H](O)[C@@H]2O[C@H]2O[C@H](CO)[C@@H](O)[C@H](O)[C@H]2O)[C@H](O)[C@@H](O)[C@@H]1O
EC numbers: 2.4.1.21 (starch synthase)

The same reaction in each source database:
- ModelSEED rxn08615 (glycogen synthase (ADPGlc); GLCS1): ADPglucose + glycogen(n-1) = ADP + Glycogen
